CIT (Homo sapiens): relations recorded in HumanCyc
These relations were computed from reaction records, so a cited paper may support only one of the underlying steps.

CIT catalyses a step that follows the step catalysed by OGA [PMID 11788610].
CIT controls consumption of Protein serine.